# peroxin-3
KEGG ortholog K13336
Symbol: PEX3

Pathways
  Peroxisome (map04146)
  Peroxisome - yeast (map04149)

Diseases
  Neonatal adrenoleukodystrophy (H00177)
  Peroxisome biogenesis disorder (H00205)
  Zellweger syndrome (H01342)

Functional classification
  KEGG Orthology (KO) > Brite Hierarchies > Protein families: genetic information processing > Membrane trafficking
  Membrane trafficking > Autophagy > Pexophagy > Selective cargos

Genes in model organisms
  Homo sapiens (human): PEX3
  Mus musculus (house mouse): Pex3
  Drosophila melanogaster (fruit fly): Pex3
  Caenorhabditis elegans (nematode): prx-3
  Saccharomyces cerevisiae (budding yeast): PEX3
  Arabidopsis thaliana (thale cress): PEX3, PEX3-1
  Rattus norvegicus (rat): Pex3
  Danio rerio (zebrafish): pex3
  Schizosaccharomyces pombe (fission yeast): pex3
  Oryza sativa japonica (Japanese rice): 4346691

Cross-references
  TC: 3.A.20.1 9.A.17.1

References
  Ghaedi K et al. The peroxin pex3p initiates membrane assembly in peroxisome biogenesis. Mol Biol Cell 11:2085-102 (2000) doi:10.1091/mbc.11.6.2085
  Fang Y et al. PEX3 functions as a PEX19 docking factor in the import of class I peroxisomal membrane proteins. J Cell Biol 164:863-75 (2004) doi:10.1083/jcb.200311131
